EC 2.3.2.15: glutathione gamma-glutamylcysteinyltransferase (BRENDA) (part 1 of 4)
Reaction: glutathione + [Glu(-Cys)]n-Gly = Gly + [Glu(-Cys)]n+1-Gly
Class: Transferases > Acyltransferases > Aminoacyltransferases
Synonyms: AtPCS, AtPCS1, AtPCSI, BjPCS1, CePCS, gamma-glutamyl-cysteine transpeptidase, gamma-glutamylcysteine dipeptidyl transpeptidase, gamma-glutamylcysteine transpeptidase, gamma-glutamylcysteinyl dipeptidyl transpeptidase, gamma-glutamylcysteinyl transpeptidase, glutathione gamma-glutamylcysteinyltransferase, LjPCS1, LjPCS3, NsPCS, PC synthase, PCS, PCS1, PCS2, phytochelatin synthase, phytochelatin synthase 1, phytochelatin synthase1, pseudo-phytochelatin synthase, SrPCS, SrPCS1, SrPCS2, SrPCS3, SrPCS4, TtpsiPCS
MetaCyc pathways: phytochelatins biosynthesis

Protein in Arabidopsis thaliana: studied in [Beck 2003, Lee 2002, Sriprang 2003, Vatamaniuk 2004, Li 2004, Lee 2003b, Maier 2003, Pomponi 2005, Matsumoto 2004, Clemens 2006, Blum 2007, Gasic 2007, Singh 2008, Wojas 2008, Tsai 2012, Ogawa 2011, Rea 2012]; ecotype Columbia [Lee 2003a, Vatamaniuk 2000, Brunetti 2011]; PCS1 (Q9S7Z3) (ecotype Columbia) [Sauge-Merle 2003, Vatamaniuk 1999]; ecotype Columbia; has a second gene (AtPCS2) encoding another functional phytochelatin synthase [Cazale 2001]; PCS1 (Q9S7Z3) [Ruotolo 2004, Tsuji 2005, Wang 2009, Ogawa 2010, Cahoon 2015, Nahar 2014, Zhang 2019]; ecotype Wassilewskija [Picault 2006]; PCS2 (A0A1P8AVN4) [Kim 2019]
Natural substrates and products in Arabidopsis thaliana: glutathione + [Glu(-Cys)]n-Gly -> Gly + [Glu(-Cys)]n+1-Gly (n = 2-11) [Beck 2003]; glutathione + [Glu(-Cys)]n-Gly -> Gly + [Glu(-Cys)]n+1-Gly (cellular functions are formation of heavy-metal binding peptides and degradation of glutathione-S-conjugates) [Beck 2003]; the presence of VdCl2 activates phytochelatin synthase and induces the synthesis of substantial amounts of phytochelatins [Sriprang 2003]; glutathione + [Glu(-Cys)]n-Gly -> Gly + [Glu(-Cys)]n+1-Gly [Singh 2008, Wang 2009, Wojas 2008, Ogawa 2010, Ogawa 2011, Cahoon 2015, Nahar 2014, Kim 2019, Zhang 2019]
Substrates and products in Arabidopsis thaliana: acetamido-fluorescein-glutathione + [Glu(-Cys)]n-Gly -> Gly + [Glu(-Cys)]n-Glu-S-acetamido-fluorescein-Cys-Gly [Beck 2003]; benzyl-glutathione + [Glu(-Cys)]n Gly -> Gly + [Glu(-Cys)]n-Glu-S-benzyl-Cys-Gly [Beck 2003]; bimane-glutathione + [Glu(-Cys)]n-Gly -> Gly + [Glu(-Cys)]n-Glu-S-bimane-Cys-Gly [Beck 2003, Blum 2007]; glutathione + [Glu(-Cys)]n-Gly -> Gly + [Glu(-Cys)]n+1-Gly (product: n = 2-11) [Beck 2003]; nitrobenzyl-glutathione + [Glu(-Cys)]n-Gly -> Gly + [Glu(-Cys)]n-Glu-S-nitrobenzyl-Cys-Gly [Beck 2003]; uracil-glutathione + [Glu(-Cys)]n-Gly -> Gly + [Glu(-Cys)]n-Glu-S-uracil-Cys-Gly [Beck 2003]; glutathione + [Glu(-Cys)]n-Gly -> Gly + [Glu(-Cys)]n+1-Gly [Lee 2003a, Sauge-Merle 2003, Cazale 2001, Vatamaniuk 2000, Vatamaniuk 1999, Tsuji 2005, Pomponi 2005, Picault 2006, Clemens 2006, Rea 2012]; S-butylglutathione + [Glu(-Cys)]n Gly -> Gly + [Glu(-Cys)]n-Glu-S-butyl-Cys-Gly [Vatamaniuk 2000]; S-ethylglutathione + [Glu(-Cys)]n-Gly -> Gly + [Glu(-Cys)]n-Glu-S-ethyl-Cys-Gly [Vatamaniuk 2000]; S-hexylglutathione + [Glu(-Cys)]n-Gly -> Gly + [Glu(-Cys)]n-Glu-S-hexyl-Cys-Gly [Vatamaniuk 2000]; S-methylglutathione + [Glu(-Cys)]n-Gly -> Gly + [Glu(-Cys)]n-Glu-S-methyl-Cys-Gly (n = 2,3) [Vatamaniuk 2000]; S-propylglutathione + [Glu(-Cys)]n-Gly -> Gly + [Glu(-Cys)]n-Glu-S-propyl-Cys-Gly [Vatamaniuk 2000]; glutathione + [Glu(-Cys)]n -Gly -> Gly + [Glu(-Cys)]n+1 -Gly [Ruotolo 2004, Vatamaniuk 2004]; glutathione + [Glu(-Cys)]n-Gly -> Gly + [Glu(-Cys)]n+1-Gly (synthesis of photochelatin) [Picault 2006]; monochlorobimane + ? -> ? [Blum 2007]; the PCS enzyme catalyzes transformation of GSH to give phytochelatins (PCs), it can effectively capture and enrich Cd2+ so that the generation and subsequent application process of CdS NPs is greatly improved [Zhang 2019]
Metals and ions in Arabidopsis thaliana: Cd2+ (activation) [Beck 2003, Lee 2003a, Sauge-Merle 2003, Cazale 2001, Vatamaniuk 2000]; Cd2+ (strongly dependent, optimal concentration 0.03 mM) [Beck 2003]; Cu2+ (activation) [Beck 2003, Sauge-Merle 2003, Vatamaniuk 2000]; Cu2+ (optimal at 0.04 mM, can replace Cd2+) [Beck 2003]; Zn2+ (activation) [Beck 2003, Sauge-Merle 2003, Vatamaniuk 2000]; Zn2+ (optimal at 0.1 mM, can replace Cd2+) [Beck 2003]; Cd2+ (under 0.085 mM CdCl2 stress for 3d, 1.3- to 2.1-fold increase when compared with wild-type) [Lee 2003a]; Ag+ (activation) [Sauge-Merle 2003]; Hg2+ (activation) [Sauge-Merle 2003]; Pb2+ (activation) [Sauge-Merle 2003]; AsO43- (activation, wild-type and AtPCS2-enzyme) [Cazale 2001]; Cd2+ (activation of AtPCS2-enzyme) [Cazale 2001]; As3+ (activation) [Vatamaniuk 2000]; AsO43- [Vatamaniuk 2000]; Co2+ (activation) [Vatamaniuk 2000]; Hg2+ [Vatamaniuk 2000]; Mg2+ (activation) [Vatamaniuk 2000]; free metal ions are not essential for catalysis [Vatamaniuk 2000]; Ni2+ (activation) [Vatamaniuk 2000]; characterization of metal-binding site [Maier 2003]; Cd2+ (required, 0.5 mM) [Tsuji 2005]; Ag+ (activator) [Clemens 2006]; AsO43- (activator) [Clemens 2006]; Cd2+ (most potent activator) [Clemens 2006]; Cu2+ (activator) [Clemens 2006]; Hg2+ (activator) [Clemens 2006]; Pb2+ (activator) [Clemens 2006]; Sb3+ (activator) [Clemens 2006]; Zn2+ (activator) [Clemens 2006]; Cd2+ (enhanced activity) [Blum 2007]; As3+ [Singh 2008]; Cd2+ [Wojas 2008, Ogawa 2010]; Cd2+ (the enzyme possesses two Cd2+ binding sites, Cd2+ binds to one of these sites to activate the enzyme. In the presence of 0.01 mM Cd2+, activity increases and reaches the maximum rate with an increase in GSH concentration up to 15 mM) [Ogawa 2011]; Cd2+ (the enzyme is stimulated by more than 2fold by free Cd2+ concentrations of 0.00035-0.001 mM) [Rea 2012]
Activators (+) in Arabidopsis thaliana: Cd2+ (the activity of PCS requires Cd and is enhanced by protein phosphorylation) [Wang 2009]; GSH (the maximal activity is attained at GSH concentrations around 10 and 15 mM when the enzyme is assayed in the presence of 0.005 and 0.01 mM total Cd2+, respectively) [Ogawa 2011]
Inhibitors (-) in Arabidopsis thaliana: Cd2+ (the enzyme also possesses a second Cd2+ binding site where Cd2+ binds to induce an inhibitory effect) [Ogawa 2011]; Cd2+ (the enzyme lacking the C-terminal domain is inhibited by 0.001-0.005 mM Cd2+) [Rea 2012]
Specific activity in Arabidopsis thaliana: 4.09 µmol/min/mg (10 ng/ml rAtPCS1) [Ogawa 2010]; 6.6 µmol/min/mg (30 ng/ml rAtPCS1) [Ogawa 2010]; 12.6 µmol/min/mg (50 ng/ml rAtPCS1) [Ogawa 2010]; 18.4 µmol/min/mg (10 ng/ml rAtPCS1, 100 ng/ml bovine serum albumin, BSA) [Ogawa 2010]; 20.9 µmol/min/mg (1 ng/ml rAtPCS1, 10000 ng/ml bovine serum albumin, BSA) [Ogawa 2010]; 24.9 µmol/min/mg (100 ng/ml rAtPCS1) [Ogawa 2010]; 25.9 µmol/min/mg (200 ng/ml rAtPCS1) [Ogawa 2010]; 30 µmol/min/mg (10 ng/ml rAtPCS1, 10000 ng/ml bovine serum albumin, BSA) [Ogawa 2010]; 1.3 µmol/min/mg (mutant enzyme Y186C, at pH 8.0 and 30°C) [Cahoon 2015]; 1.8 µmol/min/mg (mutant enzyme C109Y, at pH 8.0 and 30°C) [Cahoon 2015]; 2.6 µmol/min/mg (mutant enzyme T139P, at pH 8.0 and 30°C) [Cahoon 2015]; 2.8 µmol/min/mg (mutant enzyme V181G, at pH 8.0 and 30°C) [Cahoon 2015]; 2.8 µmol/min/mg (mutant enzyme V97C, at pH 8.0 and 30°C) [Cahoon 2015]; 2.9 µmol/min/mg (mutant enzyme A59V, at pH 8.0 and 30°C) [Cahoon 2015]; 3.1 µmol/min/mg (mutant enzyme F83C/N170D, at pH 8.0 and 30°C) [Cahoon 2015]; 3.2 µmol/min/mg (mutant enzyme E52K, at pH 8.0 and 30°C) [Cahoon 2015]; 3.3 µmol/min/mg (mutant enzyme S51T/N143I/N170I/H220R, at pH 8.0 and 30°C) [Cahoon 2015]; 3.6 µmol/min/mg (mutant enzyme T123R/F163I, at pH 8.0 and 30°C) [Cahoon 2015]; 3.7 µmol/min/mg (mutant enzyme R74H/S230C/L250R, at pH 8.0 and 30°C) [Cahoon 2015]; 4.6 µmol/min/mg (mutant enzyme C91S/A199S, at pH 8.0 and 30°C) [Cahoon 2015]; 4.8 µmol/min/mg (mutant enzyme V97L, at pH 8.0 and 30°C) [Cahoon 2015]; 5 µmol/min/mg (mutant enzyme Q48R/C144Y/G168S/W280R, at pH 8.0 and 30°C) [Cahoon 2015]; 5.1 µmol/min/mg (mutant enzyme D71N, at pH 8.0 and 30°C) [Cahoon 2015]; 5.5 µmol/min/mg (mutant enzyme A182G/A282V/G329S, at pH 8.0 and 30°C) [Cahoon 2015]; 5.9 µmol/min/mg (mutant enzyme S60C/S202I, at pH 8.0 and 30°C) [Cahoon 2015]; 16.8 µmol/min/mg (wild type enzyme, at pH 8.0 and 30°C) [Cahoon 2015]
Function in Arabidopsis thaliana: physiological function (yeast cells producing both Arabidopsis thaliana phytochelatin synthase and cysteine desulfhydrase show a higher level of arsenic accumulation than a simple cumulative effect of expressing both enzymes confirming the importance of coordinated action of hydrogen sulfide and phytochelatins in the overall bioaccumulation of arsenic) [Tsai 2012]; physiological function (at CdSO4 concentrations up to 0.06 mM that have no or only slightly toxic effects on the growth of wild type Arabidopsis seedlings, phytochelatin synthase(PCS1) overexpression results in a decrease in Cd tolerance compared with the wild type, as mainly revealed by a reduced root growth. At higher Cd concentrations (0.09-0.18 mM CdSO4) toxic to wild type seedlings (as manifested by a significant decrease in fresh weight and root growth as well as by foliar chlorosis) PCS1 overexpression confers an increase in Cd tolerance) [Brunetti 2011]; physiological function (the enzyme binds, localizes, stores or sequesters heavy metals in plant cells) [Nahar 2014]; malfunction (AtPCS2-overexpressing transgenic Arabidopsis thaliana and Nicotiana tabacum plants display increased seed germination rates and seedling growth under high salt stress. In addition, transgenic Arabidopsis subjected to salt stress exhibit enhanced proline accumulation and reduced Na+/K+ ratios compared to wild-type plants. Effects of salt stress on seed germination and root elongation of AtPCS2-overexpressing transgenic plants, phenotype, overview) [Kim 2019]; physiological function (phytochelatin synthase (PCS) is an enzyme that synthesizes phytochelatins, which are metal-binding peptides. It plays an important role in heavy metal detoxification or tolerance. Function of Arabidopsis thaliana phytochelatin synthase 2 (AtPCS2) in the salt stress response. AtPCS2 plays a positive role in seed germination and seedling growth under salt stress through a series of indirect effects that are likely involved in H2O2 scavenging, regulation of osmotic adjustment and ion homeostasis) [Kim 2019]
Expression in Arabidopsis thaliana: down-regulated (expression of AtPCS2 is significantly decreased in response to high concentrations of metals Ni2+ (0.1 mM), Mg2+ (1.0 mM), Cd2+ (0.3 mM), Hg2+ (0.030 mM), Zn2+ (0.5 mM), and Pb2+ (0.5 mM), as well as by abscisic acid (0.1 mM), PEG (15%) drougth, and cold (4°C) stress, overview) [Kim 2019]; expression patterns of AtPCS2 in Arabidopsis thaliana in response to various heavy metals or abiotic stresses, overview [Kim 2019]; up-regulated (expression of AtPCS2 is significantly increased in response to 100 and 200 mM NaCl treatment. In addition, transgenic Arabidopsis subjected to salt stress exhibit enhanced proline accumulation and reduced Na+/K+ ratios compared to wild-type plants. The enzyme expression is also induced by H2O2 at 20 mM) [Kim 2019]
Localisation in Arabidopsis thaliana: chloroplast [Picault 2006]; plastid [Picault 2006]
Source tissue in Arabidopsis thaliana: leaf [Sauge-Merle 2003, Picault 2006, Nahar 2014]; shoot [Pomponi 2005, Gasic 2007]; root [Gasic 2007]; seedling [Wang 2009, Brunetti 2011, Kim 2019]; whole plant [Nahar 2014]
Post-translational modification in Arabidopsis thaliana: phosphoprotein (PCS1 expressed in Escherichia coli is phosphorylated at a Thr residue near its catalytic site) [Wang 2009]
Variants in Arabidopsis thaliana: DELTA1-284 (biosynthetically active in the presence of cadmium ions and supporting phytochelatin formation at a rate that is only about 5fold lower than that of full-length AtPCS1. The loss of the C-terminal region substantially decreases the thermal stability of the enzyme and impairs phytochelatin formation in the presence of certain heavy metals) [Ruotolo 2004]; DELTA1-373 (almost as stable and biosynthetically active (in the presence of cadmium) as the full-length enzyme) [Ruotolo 2004]; C109A (mutant enzyme shows similar degree of Cd2+ tolerance on DTY167 cells as the wild-type equivalent) [Vatamaniuk 2004]; C109S (mutant enzyme shows similar degree of Cd2+ tolerance on DTY167 cells as the wild-type equivalent) [Vatamaniuk 2004]; C113A (mutant enzyme shows similar degree of Cd2+ tolerance on DTY167 cells as the wild-type equivalent) [Vatamaniuk 2004]; C113S (mutant enzyme shows similar degree of Cd2+ tolerance on DTY167 cells as the wild-type equivalent) [Vatamaniuk 2004]; C56S (mutation abolishes Cd2+ tolerance observed with wild-type enzyme, causes negligible intracellular phytochelatin accumulation) [Vatamaniuk 2004]; C90A (mutant enzyme shows similar degree of Cd2+ tolerance on DTY167 cells as the wild-type equivalent) [Vatamaniuk 2004]; C90S (mutant enzyme shows similar degree of Cd2+ tolerance on DTY167 cells as the wild-type equivalent) [Vatamaniuk 2004]; C91A (mutant enzyme shows similar degree of Cd2+ tolerance on DTY167 cells as the wild-type equivalent) [Vatamaniuk 2004]; C91S (mutant enzyme shows similar degree of Cd2+ tolerance on DTY167 cells as the wild-type equivalent) [Vatamaniuk 2004]; DELTA222-485 (truncation mutant is fulla sufficient for phytochelatin synthesis. The fragment may be insufficient to maintain the active form of the enzyme stably in vitro) [Tsuji 2005]; R183a (AtPCS1 mutant, Arg183 is critical to the activity of PCS) [Wang 2009]; R183a (AtPCS1-N mutant, Arg183 is critical to the activity of PCS) [Wang 2009]; T49A (AtPCS1 mutant, Thr49 is the only residue to be phosphorylated) [Wang 2009]; T49A (AtPCS1-N mutant, Thr49 is the only residue to be phosphorylated) [Wang 2009]; Y55A (AtPCS1 mutant) [Wang 2009]; Y55A (AtPCS1-N mutant) [Wang 2009]; D180A (the mutation abolishes Cd2+ tolerance and phytocelatin synthetic activity) [Rea 2012]; H162A (the mutation abolishes Cd2+ tolerance and phytocelatin synthetic activity) [Rea 2012]; A182G/A282V/G329S (the mutant has strongly reduced activity compared to the wild type enzyme. The mutant improves the Cd2+ tolerance of Arabidopsis thaliana) [Cahoon 2015]
Variants in Arabidopsis thaliana: A59V (the mutant has strongly reduced activity compared to the wild type enzyme. The mutant improves the Cd2+ tolerance of Arabidopsis thaliana) [Cahoon 2015]; C109Y (the mutant has strongly reduced activity compared to the wild type enzyme. The mutant improves the Cd2+ tolerance of Arabidopsis thaliana) [Cahoon 2015]; C91S/A199S (the mutant has strongly reduced activity compared to the wild type enzyme. The mutant improves the Cd2+ tolerance of Arabidopsis thaliana) [Cahoon 2015]; D71N (the mutant has strongly reduced activity compared to the wild type enzyme. The mutant improves the Cd2+ tolerance of Arabidopsis thaliana) [Cahoon 2015]; E52K (the mutant has strongly reduced activity compared to the wild type enzyme. The mutant improves the Cd2+ tolerance of Arabidopsis thaliana) [Cahoon 2015]; F83C/N170D (the mutant has strongly reduced activity compared to the wild type enzyme. The mutant improves the Cd2+ tolerance of Arabidopsis thaliana) [Cahoon 2015]; Q48R/C144Y/G168S/W280R (the mutant has strongly reduced activity compared to the wild type enzyme. The mutant improves the Cd2+ tolerance of Arabidopsis thaliana) [Cahoon 2015]; R74H/S230C/L250R (the mutant has strongly reduced activity compared to the wild type enzyme. The mutant improves the Cd2+ tolerance of Arabidopsis thaliana) [Cahoon 2015]; S51T/N143I/N170I/H220R (the mutant has strongly reduced activity compared to the wild type enzyme. The mutant improves the Cd2+ tolerance of Arabidopsis thaliana) [Cahoon 2015]; S60C/S202I (the mutant has strongly reduced activity compared to the wild type enzyme. The mutant improves the Cd2+ tolerance of Arabidopsis thaliana) [Cahoon 2015]; T123R/F163I (the mutant has strongly reduced activity compared to the wild type enzyme. The mutant improves the Cd2+ tolerance of Arabidopsis thaliana) [Cahoon 2015]; T139P (the mutant has strongly reduced activity compared to the wild type enzyme. The mutant improves the Cd2+ tolerance of Arabidopsis thaliana) [Cahoon 2015]; V181G (the mutant has strongly reduced activity compared to the wild type enzyme. The mutant improves the Cd2+ tolerance of Arabidopsis thaliana) [Cahoon 2015]; V97C (the mutant has strongly reduced activity compared to the wild type enzyme. The mutant improves the Cd2+ tolerance of Arabidopsis thaliana) [Cahoon 2015]; V97L (the mutant has strongly reduced activity compared to the wild type enzyme. The mutant improves the Cd2+ tolerance of Arabidopsis thaliana) [Cahoon 2015]
Variants in Arabidopsis thaliana: Y186C (the mutant has strongly reduced activity compared to the wild type enzyme. The mutant improves the Cd2+ tolerance of Arabidopsis thaliana) [Cahoon 2015]; AtPCS2-overexpressing transgenic Arabidopsis thaliana and Nicotiana tabacum plants display increased seed germination rates and seedling growth under high salt stress. Furthermore, decreased levels of hydrogen peroxide (H2O2) and lipid peroxidation are observed in transgenic Arabidopsis thaliana compared to wild-type specimens. Salt stress greatly reduces transcript levels of CuSOD2, FeSOD2, CAT2, and GR2 in wild-type but not in transgenic Arabidopsis thaliana. Levels of CAT3 in transgenic Arabidopsis are markedly increased upon salt stress, suggesting that low accumulation of H2O2 in transgenic Arabidopsis is partially achieved through induction of CAT [Kim 2019]
Subunits in Arabidopsis thaliana: x * 56500, SDS-PAGE [Ogawa 2011]; x * 55000, FLAG-tagged enzyme, SDS-PAGE [Cahoon 2015]; x * 54500, recombinant enzyme, SDS-PAGE [Zhang 2019]
Molecular weight in Arabidopsis thaliana: 56300 Da (recombinant enzyme, SDS-PAGE) [Sauge-Merle 2003]; 56000 Da (SDS-PAGE) [Picault 2006]; 55000 Da (SDS-PAGE) [Clemens 2006]; 56000 Da (determined by SDS-PAGE and Western Blot analysis) [Singh 2008]; 26700 Da (AtPCS1-N, residues 1-221, theoretical, verified by SDS-PAGE and Western Blot analysis) [Wang 2009]; 31400 Da (AtPCS1-C, residues 222-485, theoretical, verified by SDS-PAGE and Western Blot analysis) [Wang 2009]; 56300 Da (AtPCS1, residues 1-485, theoretical, verified by SDS-PAGE and Western Blot analysis) [Wang 2009]; 56500 Da (determined by SDS-PAGE) [Ogawa 2010]; 56500 Da (x * 56500, SDS-PAGE) [Ogawa 2011]; 55000 Da (x * 55000, FLAG-tagged enzyme, SDS-PAGE) [Cahoon 2015]
pH optimum in Arabidopsis thaliana: 7.9-8.5 [Beck 2003]; 7.6 (activity assay) [Wang 2009]; 8 (activity assay) [Wojas 2008, Ogawa 2010]; 8 (assay at) [Zhang 2019]
pH range in Arabidopsis thaliana: 6-9 [Beck 2003]; 3-8 (activity range) [Zhang 2019]
Temperature optimum in Arabidopsis thaliana: 37 °C (activity assay) [Wang 2009]; 35 °C (activity assay) [Wojas 2008, Ogawa 2010]; 37 °C (assay at) [Zhang 2019]
Thermal stability in Arabidopsis thaliana: 42 °C (40 min, wild-type enzyme loses about 40% of its activity, mutant enzyme DELTA1-284 loses about 90% of its initial activity, mutant enzyme DELTA1-373 loses about 60% of ist initial activity) [Ruotolo 2004]
Storage in Arabidopsis thaliana: -20°C, 10 mM Tris-HCl, pH 8.0, 1 mM mercaptoethanol, 20% glycerol and 1% bovine serum albumin [Beck 2003]; -20°C, best storage temperature [Matsumoto 2004]
Cloning in Arabidopsis thaliana: heterologously expressed in Escherichia coli [Beck 2003, Sauge-Merle 2003]; overexpressed in transgenic Arabidopsis thaliana [Lee 2003a]; fused to a C-terminal Flag epitope [Sauge-Merle 2003, Vatamaniuk 2000]; overexpressed in transgenic Arabidopsis thaliana Arabidopsis thaliana [Lee 2002]; AtPCS2-gene expressed in Saccharomyces cerevisiae strain INVSc1 [Cazale 2001]; AtPCS2-gene expressed in Schizosaccharomyces pombe strain FY254, a phytochelatin synthase knockout strain [Cazale 2001]; transformed into Saccharomyces cerevisiae DTY167 [Vatamaniuk 2000, Vatamaniuk 1999]; expression in Mesorhizobium huakuii subsp. rengei B3. The PCS(At) gene is expressed under the control of the nifH promoter, which regulates the nodule-specific expression of nifH gene. Expression of the PCS(At) gene in Mesorhizobium huakuii subsp. rengei B3 increases the ability of cells to bind Cd2+ approximately 9fold to 19fold [Sriprang 2003]; truncated mutant enzymes [Ruotolo 2004]; heterologous expression of AtPCS1-FLAG in Saccharomyces cerevisiae [Vatamaniuk 2004]; overexpression in Arabidopsis from a strong constitutive Arabidopsis actin regulatory sequence (A2), the A2::AtPCS1 plants are highly resistant to arsenic, accumulating 20-100times more biomass on 0.25 and 0.3 mM arsenate than wild-type, however, they are hypersensitive to Cd(II). After exposure to cadmium and arsenic, the overall accumulation of thiol-peptides increases to 10fold higher levels in the A2::AtPCS1 plants compared with wild-type [Li 2004]; overexpression of AtPCS1 in transgenic Arabidopsis. Transgenic plants with a relatively high level of expression of the 35S::AtPCS1 transgene does not result in higher Cd tolerance, but rather show higher sensitivity to Cd under some conditions. Transgenic plants showing a relatively lower level of expression of the 35S::AtPCS1 transgene show increased accumulation and tolerance of Cd compared to wild-type plants [Lee 2003b]; expressed in Escherichia coli BL21(DE3) cells [Tsuji 2005]; expressed in Nicotiana tabacum [Pomponi 2005]; overexpression both in wild-type and rolB-transformed Nicotiana tabacum. Increase in Cd2+ tolerance and accumulation in the overexpressing plants is directly related to the availability of reduced glutathione, while overexpression of phytochelatin synthase does not enhance long distance root-to shoot Cd2+ transport [Pomponi 2005]; expression in Escherichia coli and Saccharomyces cerevisiae to enhance tolerance to toxicity of cadmium ion [Matsumoto 2004]
Cloning in Arabidopsis thaliana: expressed in Escherichia coli [Picault 2006, Clemens 2006]; expressed in Brassica juncea [Gasic 2007]; the plasmid pYES3-AtPCS1-FLAG is used for the transformation of Saccharomyces cerevisiae cells [Singh 2008]; the coding sequences of full-length PCS1, PCS-N, residues 1-221, and PCS-C, residues 222-485, are cloned into the vector pGEM-T-Easy and subsequently into pET28b for expression in Escherichia coli BL21DE3 cells [Wang 2009]; into the binary plasmid vector pCB302 for introducing into Agrobacterium GV3101 strain, tobacco plants are transformed by the standard leaf disc method [Wojas 2008]; into the vector pET-28b for expression in Escherichia coli BL21 Rosetta DE3 pLysS cells [Ogawa 2010]; expressed in Saccharomyces cerevisiae strain BY4742 [Tsai 2012]; expressed in Escherichia coli BL21 Rosetta (DE3) pLysS cells [Ogawa 2011]; expressed in Saccharomyces cerevisiae [Rea 2012]; expressed in Escherichia coli BL21(DE3) cells and Saccharomyces cerevisiae strain TY167 [Cahoon 2015]; gene PCS2, recombinant expression in Arabidopsis thaliana and Nicotiana tabacum var. Xanthi plants using the Agrobacterium tumefaciens strain GV3101 transfection method [Kim 2019]; gene PCS1, recombinant expression in Escherichia coli strain Rosetta (DE3) pLysS [Zhang 2019]
Purification in Arabidopsis thaliana: DEAE-Toyopearl column chromatography, HiTrap SP column chromatography, and Hitrap Q sepharose column chromatography [Tsuji 2005]; recombinant enzyme [Tsuji 2005, Matsumoto 2004]; using a HisTrap FF column [Wang 2009]; on a Ni2+ affinity column [Ogawa 2010]; Ni2+ affinity column chromatography and HisTrap HP column chromatography [Ogawa 2011]
Application in Arabidopsis thaliana: biotechnology (plastid targeting of PCS) [Picault 2006]; environmental protection (yeast cells expressing AtPCS can be used as an inexpensive sorbent for the removal of toxic arsenic) [Singh 2008]; analysis (a HPLC method for the analysis of the activity of phytochelatin synthase is developed) [Ogawa 2010]; biotechnology (enhanced biosynthesis of cadmium(II)-selenide (CdS) nanoparticles (NPs) through Arabidopsis thaliana phytochelatin synthase-modified Escherichia coli with fluorescence effect in detection of pyrogallol and gallic acid. CdS NPs act as a classical II-VI semiconductor with various interesting properties and incomparable advantages. Enzyme PCS can effectively capture and enrich Cd2+ so that the generation and subsequent application process of CdS NPs will be greatly improved. A direct detection method based on such CdS NPs is established for determination of pyrogallol and gallic acid, two organic molecules with multiple advantages and wide applications. The method provides an excellent alternative to traditional chemosynthesis and quantitative analysis, which also displays great potential for technological improvement towards green synthesis and application. Method development and evaluation, detailed overview) [Zhang 2019]
Names used in Arabidopsis thaliana: PCS [Beck 2003, Pomponi 2005, Picault 2006, Clemens 2006, Blum 2007, Gasic 2007, Wang 2009, Tsai 2012, Kim 2019, Zhang 2019]; AtPCS1 [Ruotolo 2004, Li 2004, Lee 2003b, Wang 2009, Wojas 2008, Ogawa 2010, Zhang 2019]; PCS1 [Vatamaniuk 2004, Tsuji 2005, Wang 2009, Ogawa 2010, Brunetti 2011, Ogawa 2011, Rea 2012, Cahoon 2015, Nahar 2014, Zhang 2019]; AtPCS [Tsuji 2005, Singh 2008]; PC synthase [Tsuji 2005, Clemens 2006, Rea 2012]; phytochelatin synthase [Tsuji 2005, Pomponi 2005, Picault 2006, Clemens 2006, Blum 2007, Gasic 2007, Singh 2008, Wang 2009, Wojas 2008, Ogawa 2010, Tsai 2012, Brunetti 2011, Ogawa 2011, Rea 2012, Cahoon 2015, Kim 2019, Zhang 2019]; AtPCSI [Picault 2006]; gamma-glutamylcysteinyl dipeptidyl transpeptidase [Blum 2007]; gamma-glutamyl-cysteine transpeptidase [Wang 2009]; gamma-glutamylcysteinyl transpeptidase [Ogawa 2011]; phytochelatin synthase 1 [Nahar 2014]; AtPCS2 [Kim 2019]; phytochelatin synthase 2 [Kim 2019]
Organism in Arabidopsis thaliana: ecotype Columbia [Lee 2002]

References:
[Beck 2003] Beck, A.; Lendzian, K.; Oven, M.; Christmann, A.; Grill, E. Phytochelatin synthase catalyzes key step in turnover of glutathione conjugates (2003), Phytochemistry, 62, 423-431.
[Lee 2003a] Lee, S.; Moon, J.S.; Ko, T.S.; Petros, D.; Goldsbrough, P.B.; Korban, S.S. Overexpression of Arabidopsis phytochelatin synthase paradoxically leads to hypersensitivity to cadmium stress (2003), Plant Physiol., 131, 656-663.
[Sauge-Merle 2003] Sauge-Merle, S.; Cuine, S.; Carrier, P.; Lecomte-Pradines, C.; Luu, D.T.; Peltier, G. Enhanced toxic metal accumulation in engineered bacterial cells expressing Arabidopsis thaliana phytochelatin synthase (2003), Appl. Environ. Microbiol., 69, 490-494.
[Lee 2002] Lee, S.; Moon, J.S.; Domier, L.L.; Korban, S.S. Molecular characterization of phytochelatin synthase expression in transgenic Arabidopsis (2002), Plant Physiol. Biochem., 40, 727-733.
[Cazale 2001] Cazale, A.C.; Clemens, S. Arabidopsis thaliana expresses a second functional phytochelatin synthase (2001), FEBS Lett., 507, 215-219.
[Vatamaniuk 2000] Vatamaniuk, O.K.; Mari, S.; Lu, Y.P.; Rea, P.A. Mechanism of heavy metal ion activation of phytochelatin (PC) synthase: blocked thiols are sufficient for PC synthase-catalyzed transpeptidation of glutathione and related thiol peptides (2000), J. Biol. Chem., 275, 31451-31459.
[Vatamaniuk 1999] Vatamaniuk, O.K.; Mari, S.; Lu, Y.P.; Rea, P.A. AtPCS1, a phytochelatin synthase from Arabidopsis: isolation and in vitro reconstitution (1999), Proc. Natl. Acad. Sci. USA, 96, 7110-7115.
[Sriprang 2003] Sriprang, R.; Hayashi, M.; Ono, H.; Takagi, M.; Hirata, K.; Murooka, Y. Enhanced accumulation of Cd2+ by a Mesorhizobium sp. transformed with a gene from Arabidopsis thaliana coding for phytochelatin synthase (2003), Appl. Environ. Microbiol., 69, 1791-1796.
[Ruotolo 2004] Ruotolo, R.; Peracchi, A.; Bolchi, A.; Infusini, G.; Amoresano, A.; Ottonello, S. Domain organization of phytochelatin synthase: functional properties of truncated enzyme species identified by limited proteolysis (2004), J. Biol. Chem., 279, 14686-14693.
[Vatamaniuk 2004] Vatamaniuk, O.K.; Mari, S.; Lang, A.; Chalasani, S.; Demkiv, L.O.; Rea, P.A. Phytochelatin synthase, a dipeptidyltransferase that undergoes multisite acylation with gamma-glutamylcysteine during catalysis: stoichiometric and site-directed mutagenic analysis of Arabidopsis thaliana PCS1-catalyzed phytochelatin synthesis (2004), J. Biol. Chem., 279, 22449-22460.
[Li 2004] Li, Y.; Dhankher, O.P.; Carreira, L.; Lee, D.; Chen, A.; Schroeder, J.I.; Balish, R.S.; Meagher, R.B. Overexpression of phytochelatin synthase in Arabidopsis leads to enhanced arsenic tolerance and cadmium hypersensitivity (2004), Plant Cell Physiol., 45, 1787-1797.
[Lee 2003b] Lee, S.; Petros, D.; Moon, J.S.; Ko, T.S.; Goldsbrough, P.B.; Korban, S.S. Higher levels of ectopic expression of Arabidopsis phytochelatin synthase do not lead to increased cadmium tolerance and accumulation (2003), Plant Physiol. Biochem., 41, 903-910.
[Maier 2003] Maier, T.; Yu, C.; Kullertz, G.; Clemens, S. Localization and functional characterization of metal-binding sites in phytochelatin synthases (2003), Planta, 218, 300-308.
[Tsuji 2005] Tsuji, N.; Nishikori, S.; Iwabe, O.; Matsumoto, S.; Shiraki, K.; Miyasaka, H.; Takagi, M.; Miyamoto, K.; Hirata, K. Comparative analysis of the two-step reaction catalyzed by prokaryotic and eukaryotic phytochelatin synthase by an ion-pair liquid chromatography assay (2005), Planta, 222, 181-191.
[Pomponi 2005] Pomponi, M.; Censi, V.; Di Girolamo, V.; De Paolis, A.; di Toppi, L.S.; Aromolo, R.; Costantino, P.; Cardarelli, M. Overexpression of Arabidopsis phytochelatin synthase in tobacco plants enhances Cd(2+) tolerance and accumulation but not translocation to the shoot (2005), Planta, 223, 180-190.
[Matsumoto 2004] Matsumoto, S.; Shiraki, K.; Tsuji, N.; Hirata, K.; Miyamoto, K.; Takagi, M. Functional analysis of phytochelatin synthase from Arabidopsis thaliana and its expression in Escherichia coli and Saccharomyces cerevisiae (2004), Sci. Tech. Adv. Mater., 5, 377-381.
[Picault 2006] Picault, N.; Cazale, A.C.; Beyly, A.; Cuine, S.; Carrier, P.; Luu, D.T.; Forestier, C.; Peltier, G. Chloroplast targeting of phytochelatin synthase in Arabidopsis: effects onheavy metal tolerance and accumulation (2006), Biochimie, 88, 1743-1750.
[Clemens 2006] Clemens, S. Evolution and function of phytochelatin synthases (2006), J. Plant Physiol., 163, 319-332.
[Blum 2007] Blum, R.; Beck, A.; Korte, A.; Stengel, A.; Letzel, T.; Lendzian, K.; Grill, E. Function of phytochelatin synthase in catabolism of glutathione-conjugates (2007), Plant J., 49, 740-749.
[Gasic 2007] Gasic, K.; Korban, S.S. Expression of Arabidopsis phytochelatin synthase in Indian mustard (Brassica juncea) plants enhances tolerance for Cd and Zn (2007), Planta, 225, 1277-1285.
[Singh 2008] Singh, S.; Lee, W.; DaSilva, N.; Mulchandani, A.; Chen, W. Enhanced arsenic accumulation by engineered yeast cells expressing Arabidopsis thaliana phytochelatin synthase (2008), Biotechnol. Bioeng., 99, 333-340.
[Wang 2009] Wang, H.; Wu, J.; Chia, J.; Yang, C.; Wu, Y.; Juang, R. Phytochelatin synthase is regulated by protein phosphorylation at a threonine residue near its catalytic site (2009), J. Agric. Food Chem., 57, 7348-7355.
[Wojas 2008] Wojas, S.; Clemens, S.; Hennig, J.; Sklodowska, A.; Kopera, E.; Schat, H.; Bal, W.; Antosiewicz, D.M. Overexpression of phytochelatin synthase in tobacco: distinctive effects of AtPCS1 and CePCS genes on plant response to cadmium (2008), J. Exp. Bot., 59, 2205-2219.
[Ogawa 2010] Ogawa, S.; Yoshidomi, T.; Shirabe, T.; Yoshimura, E. HPLC method for the determination of phytochelatin synthase activity specific for soft metal ion chelators (2010), J. Inorg. Biochem., 104, 442-445.
[Tsai 2012] Tsai, S.L.; Singh, S.; Dasilva, N.A.; Chen, W. Co-expression of Arabidopsis thaliana phytochelatin synthase and Treponema denticola cysteine desulfhydrase for enhanced arsenic accumulation (2012), Biotechnol. Bioeng., 109, 605-608.
[Brunetti 2011] Brunetti, P.; Zanella, L.; Proia, A.; De Paolis, A.; Falasca, G.; Altamura, M.M.; Sanita di Toppi, L.; Costantino, P.; Cardarelli, M. Cadmium tolerance and phytochelatin content of Arabidopsis seedlings over-expressing the phytochelatin synthase gene AtPCS1 (2011), J. Exp. Bot., 62, 5509-5519.
[Ogawa 2011] Ogawa, S.; Yoshidomi, T.; Yoshimura, E. Cadmium(II)-stimulated enzyme activation of Arabidopsis thaliana phytochelatin synthase 1 (2011), J. Inorg. Biochem., 105, 111-117.
[Rea 2012] Rea, P.A. Phytochelatin synthase: of a protease a peptide polymerase made (2012), Physiol. Plant., 145, 154-164.
[Cahoon 2015] Cahoon, R.E.; Lutke, W.K.; Cameron, J.C.; Chen, S.; Lee, S.G.; Rivard, R.S.; Rea, P.A.; Jez, J.M. Adaptive engineering of phytochelatin-based heavy metal tolerance (2015), J. Biol. Chem., 290, 17321-17330.
[Nahar 2014] Nahar, N.; Rahman, A.; Mos, M.; Warzecha, T.; Ghosh, S.; Hossain, K.; Nawani, N.N.; Mandal, A. In silico and in vivo studies of molecular structures and mechanisms of AtPCS1 protein involved in binding arsenite and/or cadmium in plant cells (2014), J. Mol. Model., 20, 2104.
[Kim 2019] Kim, Y.O.; Kang, H.; Ahn, S.J. Overexpression of phytochelatin synthase AtPCS2 enhances salt tolerance in Arabidopsis thaliana (2019), J. Plant Physiol., 240, 153011 .
[Zhang 2019] Zhang, D.; Yamamoto, T.; Tang, D.; Kato, Y.; Horiuchi, S.; Ogawa, S.; Yoshimura, E.; Suzuki, M. Enhanced biosynthesis of CdS nanoparticles through Arabidopsis thaliana phytochelatin synthase-modified Escherichia coli with fluorescence effect in detection of pyrogallol and gallic acid (2019), Talanta, 195, 447-455 .